Complex: S100A10-annexin A2-AHNAK
Species: Mammalia
Database: CORUM
Functions: plasma membrane repair
Purification: nuclear magnetic resonance
Reference: PMID 22940583

Subunits (3):
- AHNAK: Neuroblast differentiation-associated protein AHNAK 
- ANXA2: Annexin A2
- S100a10: Protein S100-A10
